A lipid-related gene of Homo sapiens (LIPID MAPS Proteome Database).

EC Number: 2.4.1.146
Summary: This gene encodes a member of the beta-1,3-N-acetylglucosaminyltransferase family. This enzyme is a type II transmembrane protein and contains a signal anchor that is not cleaved. It prefers the substrates of lacto-N-tetraose and lacto-N-neotetraose, and is involved in the biosynthesis of poly-N-acetyllactosamine chains and the biosynthesis of the backbone structure of dimeric sialyl Lewis a. It plays dominant roles in L-selectin ligand biosynthesis, lymphocyte homing and lymphocyte trafficking. [provided by RefSeq, Jul 2008]
Catalytic Activity: UDP-N-acetyl-D-glucosamine + beta-D- galactosyl-(1->3)-(N-acetyl-D-glucosaminyl-(1->6))-N-acetyl-D- galactosaminyl-R = UDP + N-acetyl-beta-D-glucosaminyl-(1->3)-beta- D-galactosyl-(1->3)-(N-acetyl-D-glucosaminyl-(1->6))-N-acetyl-D- galactosaminyl-R.
Function: Has a beta-1,3-N-acetylglucosaminyltransferase activity for type 2 oligosaccharides.
Pathway: Protein modification; protein glycosylation.
Similarity: Belongs to the glycosyltransferase 31 family.
Subcellular Location: Golgi apparatus membrane ; Single-pass type II membrane protein .
Tissue Specificity: Expressed in colon, jejunum, stomach, esophagus, placenta and trachea.
Reactome pathways: Glycosaminoglycan metabolism; Keratan sulfate biosynthesis; Keratan sulfate/keratin metabolism; O-linked glycosylation
GO function: beta-1,3-galactosyl-O-glycosyl-glycoprotein beta-1,3-N-acetylglucosaminyltransferase activity (IEA); galactosyltransferase activity (IEA)
GO process: carbohydrate metabolic process (TAS); cellular protein metabolic process (TAS); glycosaminoglycan metabolic process (TAS); keratan sulfate biosynthetic process (TAS); keratan sulfate metabolic process (TAS); O-glycan processing (TAS); post-translational protein modification (TAS); small molecule metabolic process (TAS)
GO component: Golgi membrane (TAS); integral component of plasma membrane (TAS)
Domains: Glycosyl transferase, family 31

The entry described above is B3GNT3, UDP-GlcNAc:betaGal beta-1,3-N-acetylglucosaminyltransferase 3 (Homo sapiens).